MNXR132260: isoleucine--tRNA ligase

Reaction: diphosphate (MNXM11) + Isoleucyl-AMP (MNXM168026) = ATP (MNXM3) + L-isoleucine (MNXM728337)
Not balanced or not checked.
Compounds:
- diphosphate (MNXM11; chebi:33019), HO7P2, charge -3, SMILES [H]OP(=O)([O-])OP(=O)([O-])[O-]
- Isoleucyl-AMP (MNXM168026; sabiorkM:29221)
- ATP (MNXM3; chebi:30616), C10H12N5O13P3, charge -4, SMILES NC1=NC=NC2=C1N=CN2[C@@H]1O[C@H](COP(=O)([O-])OP(=O)([O-])OP(=O)([O-])[O-])[C@@H](O)[C@H]1O
- L-isoleucine (MNXM728337; chebi:58045), C6H13NO2, charge 0, SMILES CC[C@H](C)[C@H]([NH3+])C(=O)[O-]
EC numbers: 6.1.1.5 (isoleucine--tRNA ligase)

The same reaction in each source database:
- SABIO-RK 13709: ATP + Isoleucine = Diphosphate + Isoleucyl-AMP
